KRTAP19-5 (Homo sapiens): relations recorded in Comparative Toxicogenomics Database

KRTAP19-5 is affected by clothianidin [PMID 31626844].